MNXR106894: N-methyl-L-amino-acid:oxygen oxidoreductase (demethylating)

Reaction: an N-methyl-L-amino acid (MNXM12400) + O2 (MNXM735438) + H2O (WATER) = formaldehyde (MNXM1364673) + an L-alpha-amino acid (MNXM381) + H2O2 (MNXM732620)
Not balanced or not checked.
Compounds:
- an N-methyl-L-amino acid (MNXM12400; chebi:86139), C3H6NO2*, charge 0, SMILES [*][C@H]([NH2+]C)C(=O)[O-]
- O2 (MNXM735438; chebi:15379), O2, charge 0, SMILES O=O
- H2O (WATER; mnx:WATER), H2O, charge 0, SMILES [H]O[H]
- formaldehyde (MNXM1364673; chebi:16842), CH2O, charge 0, SMILES [H]C([H])=O
- an L-alpha-amino acid (MNXM381; chebi:59869), C2H4NO2*, charge 0, SMILES [*][C@H]([NH3+])C(=O)[O-]
- H2O2 (MNXM732620; chebi:16240), H2O2, charge 0, SMILES [H]OO[H]
EC numbers: 1.5.3.2 (N-methyl-L-amino-acid oxidase)

The same reaction in each source database:
- KEGG R01264 (N-methyl-L-amino-acid:oxygen oxidoreductase (demethylating)): N-Methyl-L-amino acid + H2O + Oxygen <=> L-Amino acid + Formaldehyde + Hydrogen peroxide
- MetaCyc N-METHYL-L-AMINO-ACID-OXIDASE-RXN: an Nalpha-methyl L-amino acid + dioxygen + H2O => an L-amino acid + formaldehyde + hydrogen peroxide
- Rhea 11472: an N-methyl-L-amino acid + O2 + H2O = an L-alpha-amino acid + formaldehyde + H2O2
- ModelSEED rxn05954 (N-Methyl-L-amino-acid:oxygen oxidoreductase (demethylating); R01264): H2O + O2 + N-Methyl-L-amino acid = H2O2 + Formaldehyde + L-Amino acid
